A KEGG ortholog group

## Pathways
  Viral replication (map03240)

## Functional classification
  KEGG Orthology (KO) > Brite Hierarchies > Viral protein families > Viral proteins
  Viral proteins > dsDNA viruses > Poxviridae

Name of this ortholog: Poxviridae late transcription elongation factor H5
KEGG ortholog K25270
Symbol: H5

## References
  D'Costa SM et al. Vaccinia H5 is a multifunctional protein involved in viral DNA replication, postreplicative gene transcription, and virion morphogenesis. Virology 401:49-60 (2010) doi:10.1016/j.virol.2010.01.020
